IT Superfamily (Transporter Classification Database)

Prakash S, Cooper G, Singhi S, Saier MH. The ion transporter superfamily. Biochim Biophys Acta. 2003 Dec 3;1618(1):79-92.
Chen, J.S., V. Reddy, J.H. Chen, M.A. Shlykov, W.H. Zheng, J. Cho, M.R. Yen, and M.H. Saier, Jr. (2011). Phylogenetic characterization of transport protein superfamilies: superiority of SuperfamilyTree programs over those based on multiple alignments. J. Mol. Microbiol. Biotechnol. 21: 83-96.
2.A.8 - The Gluconate:H+ Symporter (GntP) Family
2.A.11 - The Citrate-Mg2+:H+ (CitM) Citrate-Ca2+:H+ (CitH) Symporter (CitMHS) Family
2.A.13 - The C4-Dicarboxylate Uptake (Dcu) Family
2.A.14 - The Lactate Permease (LctP) Family
2.A.34 - The NhaB Na+:H+ Antiporter (NhaB) Family
2.A.35 - The NhaC Na+:H+ Antiporter (NhaC) Family
2.A.45 - The Arsenite-Antimonite (ArsB) Efflux Family
2.A.47 - The Divalent Anion:Na+ Symporter (DASS) Family
2.A.56 - The Tripartite ATP-independent Periplasmic Transporter (TRAP-T) Family
2.A.61 - The C4-dicarboxylate Uptake C (DcuC) Family
2.A.62 - The NhaD Na+:H+ Antiporter (NhaD) Family
2.A.68 - The p-Aminobenzoyl-glutamate Transporter (AbgT) Family
2.A.94 - The Phosphate Permease (Pho1) Family
2.A.101 - The Malonate Uptake (MatC) Family (Formerly UIT1)
2.A.111 - The Na+/H+ Antiporter-E (NhaE) Family
2.A.118 - The Basic Amino Acid Antiporter (ArcD) Family